A KEGG ortholog group

Pathways:
- Bacterial invasion of epithelial cells (map05100)

This ortholog is plasmin and fibronectin-binding protein A.
KEGG ortholog K13925
Symbol: pfbA

References:
- Yamaguchi M et al. PfbA, a novel plasmin- and fibronectin-binding protein of Streptococcus pneumoniae, contributes to fibronectin-dependent adhesion and antiphagocytosis. J Biol Chem 283:36272-9 (2008) doi:10.1074/jbc.M807087200
